Pathway figure: The chemistry of hydrazonoyl halides of the general formula, R—C(X)NNHR’, 1, has attracted the interest of many research groups since their discovery in 1882
Paper: Utility of N-aryl 2-aroylhydrazono-propanehydrazonoyl chlorides as precursors for synthesis of new functionalized 1,3,4-thiadiazoles with potential antimicrobial activity. Abdou O. Abdelhamid, et al. J Adv Res. 2015 Nov;6(6):885-893. PMC4642155, S1

Caption: The chemistry of hydrazonoyl halides of the general formula, R—C(X)NNHR’, 1, has attracted the interest of many research groups since their discovery in 1882 . Their reactions with various reagents and their applications in synthesis of various heterocyclic compounds have been extensively reviewed by Shawali and/or his colleagues , , , , , , , , , , , , and others , . A survey of literature reveals the presence of two contradicting reports , , . In one report , it was indicated that reaction of N-aryl 2-oxopropane-hydra-zonoyl bromide 2a with acylhydrazines 3 yielded the corresponding substitution products 4 which upon oxidation afforded the corresponding formazan derivatives 5 (). In contrast, it was recently reported that reaction of N-aryl 2-oxopropanehydrazonoyl chlorides 2b with acylhydrazines 3 yielded the condensation products 6 , (). In an attempt to provide further evidence for the actual pathway for the reaction of 2b with acid hydrazides, it was thought interesting to study the reaction of the products 6 with some sulfur dipolarophiles. This is because products of type 6 still have the hydrazonoyl chloride moiety. Our objective after such a study was to explore the utility of compounds of type 6 as precursors in syntheses of new thiadiazoline derivatives of expected biological activities. This is because many 1,3,4-thiadiazoles have been reported to possess several biological activities such as anticancer, antihistaminic and hypoglycemic activities , , .
